Working hypothesis for the involvement of M4 receptors in the regulatory mechanism of cholinergic stimulation of gastric acid secretion
Activation of Muscarinic Acetylcholine Receptor Subtype 4 Is Essential for Cholinergic Stimulation of Gastric Acid Secretion: Relation to D Cell/Somatostatin. Koji Takeuchi, et al. Front Pharmacol. 2016;7:278. PMC5003825, F9

Working hypothesis for the involvement of M4 receptors in the regulatory mechanism of cholinergic stimulation of gastric acid secretion. The cholinergic stimulation of acid secretion is mediated by the activation of M3 and M4 receptors. The activation of M3 receptors directly affects acid secretion from the parietal cells through a Gq protein/Ca2+pathway, while the activation of M4 receptors inhibits somatostatin secretion from D cells and by so doing unmasks the stimulatory effect of CCh mediated by the activation of M3 receptors in the parietal cells.

Possible Homo sapiens genes, matched automatically to the figure's text: GNAT3, GNAZ, GNAO1, GNAI1, GNAT2, GNAT1, GNAI3, GNAI2
